Fas receptor pathway of apoptosis
Neuronal Death/Survival Signaling Pathways in Cerebral Ischemia. Taku Sugawara, et al. NeuroRx. 2004 Jan;1(1):17-25. PMC534909, F2

Fas receptor pathway of apoptosis. The extracellular Fas ligand first binds to a receptor, and then an adaptor molecule, FADD protein, activates procaspase-8. Then, caspase-8 activates caspase-3 and this effector caspase cleaves PARP and activates CAD, leading to DNA damage and cell death. In the middle of this pathway, caspase-3 uses downstream caspases as in the mitochondrial pathway. Caspase-8 is also able to truncate and activate one of the Bcl-2 family proteins, Bid, and initiates the mitochondrial pathway of apoptosis.

Automatic matches of the figure's words to Homo sapiens gene names (unchecked): FAS, FADD, BID, CAD
